Transcription factor: Pc (Polycomb)
Species: Drosophila melanogaster
Database: DroID transcription factor to gene interactions

Targets from modENCODE-24-JAN-11 (796):
14-3-3epsilon, AANATL5, ab, abd-A, Abd-B, acj6, Acox3, Act57B, Act5C, Actn3, AdamTS-B, AGO1, agt, AhcyL2, al, Alg13, Ama, amd, amon, amos, ana, Antp, ap, Appl, apt,
ara, ArfGAP1, Arglu1, Art6, Art9, AspRS, Atac3, ato, atos, Awh, Axn, B-H1, B-H2, bab1, bab2, bap, bard, bb8, ben, bi, bin, BORCS7, br, bru3, bs,
bsh, btd, Bx, byn, c11.1, C15, ca, cad, CAH15, Calr, caup, CCHa2, Ccp84Aa, Ccp84Ab, Ccp84Ac, Ccp84Ad, Ccp84Ae, Ccp84Af, Ccp84Ag, CCT7, Cda5, Cdc16, CG10029, CG10205, CG10280,
CG10311, CG10317, CG10348, CG10474, CG10570, CG10616, CG10663, CG1090, CG10947, CG1103, CG11085, CG11106, CG11123, CG11145, CG11191, CG11369, CG11444, CG11470, CG11588, CG11629, CG11825, CG11920, CG12231, CG12438, CG12684,
CG12689, CG12691, CG12769, CG12828, CG12849, CG12896, CG12986, CG13086, CG13117, CG13251, CG13287, CG13305, CG13321, CG13323, CG13324, CG13334, CG13430, CG13492, CG13578, CG13737, CG13743, CG13877, CG13884, CG13891, CG13912,
CG13921, CG13996, CG1421, CG14309, CG14315, CG14362, CG14400, CG14441, CG14451, CG14515, CG14657, CG14658, CG14659, CG14662, CG14752, CG14820, CG14852, CG14893, CG14907, CG14926, CG14974, CG14984, CG14989, CG15059, CG15080,
CG15167, CG15269, CG15283, CG15357, CG15445, CG15452, CG15498, CG15506, CG15549, CG15550, CG15696, CG15742, CG15747, CG15822, CG1607, CG16704, CG1701, CG17325, CG17375, CG17376, CG17377, CG17404, CG17570, CG17738, CG18249,
CG18622, CG1958, CG1979, CG2120, CG2124, CG2150, CG2187, CG2652, CG2839, CG2841, CG2930, CG2991, CG30278, CG30286, CG30287, CG30289, CG30429, CG30430, CG3062, CG3081, CG31041, CG31111, CG31157, CG31274, CG31275,
CG31279, CG31313, CG31457, CG31517, CG31523, CG31612, CG31676, CG31688, CG31693, CG31709, CG32079, CG32081, CG32102, CG32388, CG32447, CG32532, CG32713, CG32982, CG32983, CG32986, CG32987, CG32988, CG33096, CG33155, CG33325,
CG33453, CG33454, CG33474, CG33483, CG33673, CG33704, CG33725, CG33798, CG3407, CG34204, CG34260, CG34296, CG34297, CG34367, CG34376, CG3473, CG3505, CG3546, CG3556, CG3611, CG3650, CG3655, CG3687, CG3698, CG3841,
CG3916, CG3942, CG4004, CG4066, CG4198, CG4218, CG42305, CG42342, CG42394, CG42594, CG42673, CG42741, CG43689, CG43759, CG4382, CG4619, CG4702, CG4766, CG5013, CG5050, CG5194, CG5819, CG5892, CG6023, CG6055,
CG6424, CG6497, CG6927, CG6959, CG7156, CG7213, CG7369, CG7443, CG7506, CG7567, CG7582, CG7675, CG7768, CG7786, CG7798, CG7800, CG7907, CG7943, CG8026, CG8066, CG8112, CG8160, CG8249, CG8635, CG9016,
CG9483, CG9784, CG9876, CG9926, CheA84a, CheB93b, chinmo, ci, cnc, comr, Coq2, corto, Cp36, cpb, Cph, Cpr100A, Cpr35B, Cpr51A, CR11023, CR33797, Crg-1, croc, ct, Ctl2, Ctr1B,
CtsL4, cv-2, Cyp313a2, Cyp313a3, Cyp313a5, Cyp4ad1, Cyp6v1, cyr, D, D2hgdh, Daao2, dac, dan, danr, dar1, dati, daw, Dbx, dco, Der-1, Dfd, dhd, Dhdds, Dhit, Dic3,
DIP-epsilon, disco, dj, djl, Dll, dmrt93B, dmrt99B, dnt, Doa, Doc1, Doc2, Doc3, dpp, Dr, Drgx, drl, drm, Dscam4, dsf, dsx, Dup99B, dve, dysf, E(spl)m3-HLH, E(spl)m4-BFM,
E(spl)m7-HLH, E(spl)malpha-BFM, E(spl)mgamma-HLH, e(y)3, E5, EbpII, ed, Edg84A, eff, eg, Egfr, Eglp2, Eglp3, Eglp4, Eip74EF, Eip78C, elB, emc, EMC2B, ems, en, erm, Ets21C, Ets65A, eve,
exex, ey, eya, eyg, Faa, Fad2, Fancm, FBgn0001981, FBgn0004009, FBgn0015541, FBgn0029082, FBgn0032359, FBgn0037645, FBgn0038002, FBgn0038891, FBgn0040811, FBgn0042650, FBgn0050034, FBgn0050456, FBgn0051713, FBgn0085333, FBgn0086901, FBgn0261014, FBgn0261613, fd102C,
fd59A, fd96Ca, fd96Cb, fend, Fer1, Fer2, Fer3, fkh, FoxL1, frj, ftz, fus, fz4, fzo, Gad1, Galphai, GATAe, gcm, gcm2, gfzf, gl, GlcAT-P, Glut3, Gmppa, GNBP1,
GNBP2, Gnpnat, Gpdh1, grh, grn, gsb, gsb-n, Gsc, gt, Gycalpha99B, H15, H2.0, ham, Hand, hb, hbn, Hdc, heca, heph, Hey, HGTX, hh, HHEX, hkb, HLH3B,
HLH4C, HLH54F, Hmr, Hr3, Hr38, Hr51, Hsp67Ba, hth, hui, hydra, ICA69, Idgf3, IFT52, IFT57, IKKbeta, inaD, ind, inv, IP3K1, Ir21a, Ir48b, Ir67a, Jhbp10, Jhbp2, jing,
jvl, Kah, Kal1, kay, kek5, klu, kn, kni, knrl, ko, KP78a, KP78b, Kr, Kul, l(3)04053, l(3)L1231, lab, laf, lbe, lbl, lectin-21Ca, lectin-21Cb, lilli, Lim1, Lim3,
lin-28, LManIII, LManIV, LManVI, lms, Lmx1a, lncRNA:CR31386, lncRNA:CR31647, lncRNA:CR32111, lncRNA:CR32773, lncRNA:CR34046, lncRNA:CR46499, lov, Loxl2, LpR2, lz, mab-21, mAChR-A, mael, Map205, MED14, MESK4, Mettl4, mew, Mgat2,
mgl, mid, mirr, mlt, mod(mdg4), modSP, mRpL30, mRpL53, Mst84B, mthl9, Mul1, nab, nAChRbeta3, nan, NAT1, ncd, ND-20L, nebu, Nepl7, Nepl8, net, ninaC, nkd, Nmda1, Nmdar2,
Noa36, noc, Nplp1, nub, nuf, Nup153, nxf4, Oatp58Da, Oatp58Db, Oatp58Dc, Obp22a, Obp99b, Obp99c, Obp99d, oc, Odc1, Odc2, odd, OdsH, olf186-M, opa, Optix, Or67c, Or67d, Or85a,
Or85d, orb, org-1, otp, pb, Pburs, pdm2, peb, Pep, Pepck1, Pepck2, Peritrophin-A, Pex7, Pgant9, Pgd, Pglym87, Pgm2b, PGRP-LC, PGRP-LF, ph-d, ph-p, Picot, pk, pnr, pnt,
Pomp, Poxm, Poxn, Pph13, ppk, PpN58A, Prat2, prd, pros, Prx6b, Prx6c, Psc, Ptpmeg, Ptth, Ptx1, Pura, Pxd, pyx, qvr, Rab26, RapGAP1, ras, RasGAP1, Rcd-1, Ref2,
repo, retm, retn, Rh5, rho, rib, rn, ro, robo2, RpL32, Rpn12R, rpr, RpS14a, RpS15Aa, RpS28a, Rsbp15, Rsph3, rst, Rubicon, run, Rx, salm, salr, salt, Sardh,
Sas-4, saturn, Scr, Scsalpha2, SdhAL, sens, sens-2, Ser, Ser7, Sfp24Ba, Sfp24Bb, Sfp24Bd, Sfp87B, sgl, shams, shf, Shrm, sim, Six4, SKIP, skl, Skp2, slbo, slgA, slou,
slp1, slp2, Smr, Smvt, so, sob, Sodh1, sowah, Sox100B, Sox102F, Sox15, Sox21a, Sox21b, SoxN, Sp1, Spindly, Spn38F, Spp, Sptr, sr, srp, ss, stac, stc, Ste:CG33236,
stumps, stx, Su(z)2, superdeath, sv, Svil, svp, Syp, T48, Takl1, tal-1A, tal-2A, tal-3A, tal-AA, tap, tbrd-2, Ten-m, tey, TfAP-2, ths, tin, tio, tj, tko, tll,
toe, Toll-7, tow, toy, Tre1, trh, Trx2, tsh, ttk, tup, twi, twit, twz, tzn, Ubx, Ugt36E1, Ugt49B2, unc-4, uncNacbeta, unpg, upd1, upd2, upd3, ush, vg,
VGAT, VhaM9.7-d, vn, vnd, vri, Vsx1, Vsx2, vvl, wam, wbl, Wnt10, Wnt2, Wnt4, Wnt6, wor, Xrp1, yem, zen, zen2, zfh1, zfh2
